MNXR203813: reaction in the MetaNetX namespace

Reaction: UDP + an N(4)-{beta-D-Gal-(1->4)-beta-D-GlcNAc-(1->2)-alpha-D-Man-(1->3)-[beta-D-GlcNAc-(1->4)]-[beta-D-Gal-(1->4)-beta-D-GlcNAc-(1->2)-alpha-D-Man-(1->6)]-beta-D-Man-(1->4)-beta-D-GlcNAc-(1->4)-[alpha-L-Fuc-(1->6)]-beta-D-GlcNAc}-L-asparaginyl-[protein] = UDP-alpha-D-galactose + an N(4)-{beta-D-GlcNAc-(1->2)-alpha-D-Man-(1->3)-[beta-D-GlcNAc-(1->4)]-[beta-D-Gal-(1->4)-beta-D-GlcNAc-(1->2)-alpha-D-Man-(1->6)]-beta-D-Man-(1->4)-beta-D-GlcNAc-(1->4)-[alpha-L-Fuc-(1->6)]-beta-D-GlcNAc}-L-asparaginyl-[protein]
Not balanced or not checked.
Compounds:
- UDP (MNXM1102128; chebi:58223), C9H11N2O12P2, charge -3, SMILES O=C1C=CN([C@@H]2O[C@H](COP(=O)([O-])OP(=O)([O-])[O-])[C@@H](O)[C@H]2O)C(=O)N1
- an N(4)-{beta-D-Gal-(1->4)-beta-D-GlcNAc-(1->2)-alpha-D-Man-(1->3)-[beta-D-GlcNAc-(1->4)]-[beta-D-Gal-(1->4)-beta-D-GlcNAc-(1->2)-alpha-D-Man-(1->6)]-beta-D-Man-(1->4)-beta-D-GlcNAc-(1->4)-[alpha-L-Fuc-(1->6)]-beta-D-GlcNAc}-L-asparaginyl-[protein] (MNXM1563551; rheaG:20266)
- UDP-alpha-D-galactose (MNXM1104754; chebi:66914), C15H22N2O17P2, charge -2, SMILES O=C1C=CN([C@@H]2O[C@H](COP(=O)([O-])OP(=O)([O-])O[C@H]3O[C@H](CO)[C@H](O)[C@H](O)[C@H]3O)[C@@H](O)[C@H]2O)C(=O)N1
- an N(4)-{beta-D-GlcNAc-(1->2)-alpha-D-Man-(1->3)-[beta-D-GlcNAc-(1->4)]-[beta-D-Gal-(1->4)-beta-D-GlcNAc-(1->2)-alpha-D-Man-(1->6)]-beta-D-Man-(1->4)-beta-D-GlcNAc-(1->4)-[alpha-L-Fuc-(1->6)]-beta-D-GlcNAc}-L-asparaginyl-[protein] (MNXM1563553; rheaG:20268)

The same reaction in each source database:
- Rhea 83935: an N(4)-{beta-D-GlcNAc-(1->2)-alpha-D-Man-(1->3)-[beta-D-GlcNAc-(1->4)]-[beta-D-Gal-(1->4)-beta-D-GlcNAc-(1->2)-alpha-D-Man-(1->6)]-beta-D-Man-(1->4)-beta-D-GlcNAc-(1->4)-[alpha-L-Fuc-(1->6)]-beta-D-GlcNAc}-L-asparaginyl-[protein] + UDP-alpha-D-galactose = an N(4)-{beta-D-Gal-(1->4)-beta-D-GlcNAc-(1->2)-alpha-D-Man-(1->3)-[beta-D-GlcNAc-(1->4)]-[beta-D-Gal-(1->4)-beta-D-GlcNAc-(1->2)-alpha-D-Man-(1->6)]-beta-D-Man-(1->4)-beta-D-GlcNAc-(1->4)-[alpha-L-Fuc-(1->6)]-beta-D-GlcNAc}-L-asparaginyl-[protein] + UDP + H(+)
